Gibberellin A12 aldehyde <=> Gibberellin A14 aldehyde
KEGG reaction R06341

## Equation
Gibberellin A12 aldehyde <=> Gibberellin A14 aldehyde

## Compounds
  Gibberellin A12 aldehyde (C06093, C20H28O3)
  Gibberellin A14 aldehyde (C11853, C20H28O4)

## Substrate-product pairs
  Gibberellin A12 aldehyde / Gibberellin A14 aldehyde (RC01218)

## Pathways
  Diterpenoid biosynthesis (map00904)
  Metabolic pathways (map01100)
  Biosynthesis of secondary metabolites (map01110)

## Modules
  Gibberellin A1 biosynthesis, GGPP => GA1 (M00929)

## Orthologs
  cytochrome P450 monooxygenase 1 (P450I, CYP68A, K12917)

## Comment
  GA 3-oxidase(2-oxoglutarate dependent dioxygenase),GA3ox
